A compound

Properties:
  Formula: C5H9NO3
  Exact mass: 131.0582
  Mol weight: 131.13

Reactions:
  5-Aminolevulinate <=> this compound (R02272, EC 5.4.3.8)
  L-Glutamyl-tRNA(Glu) + NADPH + H+ <=> this compound + tRNA(Glu) + NADP+ (R04109, EC 1.2.1.70)

Pathways:
  Porphyrin metabolism (map00860)
  Metabolic pathways (map01100)
  Biosynthesis of secondary metabolites (map01110)
  Microbial metabolism in diverse environments (map01120)
  Biosynthesis of cofactors (map01240)

Modules:
  Heme biosynthesis, plants and bacteria, glutamate => heme (M00121)
  Siroheme biosynthesis, glutamyl-tRNA => siroheme (M00846)
  Heme biosynthesis, bacteria, glutamyl-tRNA => coproporphyrin III => heme (M00926)

The compound described above: (S)-4-Amino-5-oxopentanoate
KEGG compound C03741
Also called: L-Glutamate 1-semialdehyde

Cross-references:
  PubChem: 6504
  ChEBI: 15757
  KNApSAcK: C00007379 C00019659
  J-GLOBAL: J1.256.054K
